1,2-dihexadecanoyl-sn-glycero-3-CDP + 1D-myo-inositol 3-phosphate = 1,2-dihexadecanoyl-sn-glycero-3-phospho-(1D-myo-inositol-3-phosphate) + CMP + H(+)
Rhea reaction RHEA:61220

Left side:
- 1,2-dihexadecanoyl-sn-glycero-3-CDP [CDP-dipalmitoyl-sn-glycerol(2−)]: CHEBI:77190; formula C44H79N3O15P2, charge -2; SMILES CCCCCCCCCCCCCCCC(=O)OC[C@H](COP(=O)([O-])OP(=O)([O-])OC[C@H]1O[C@@H](n2ccc(N)nc2=O)[C@H](O)[C@@H]1O)OC(=O)CCCCCCCCCCCCCCC
- 1D-myo-inositol 3-phosphate [1D-myo-inositol 3-phosphate(2−)]: CHEBI:58401; formula C6H11O9P, charge -2; SMILES O=P([O-])([O-])O[C@@H]1[C@@H](O)[C@H](O)[C@@H](O)[C@H](O)[C@@H]1O
Right side:
- 1,2-dihexadecanoyl-sn-glycero-3-phospho-(1D-myo-inositol-3-phosphate) [1,2-dipalmitoyl-sn-glycero-3-phospho-(1'D-myo-inositol-3'-phosphate)(3−)]: CHEBI:78995; formula C41H77O16P2, charge -3; SMILES CCCCCCCCCCCCCCCC(=O)OC[C@H](COP(=O)([O-])O[C@@H]1[C@H](O)[C@H](OP(=O)([O-])[O-])[C@@H](O)[C@H](O)[C@H]1O)OC(=O)CCCCCCCCCCCCCCC
- CMP [cytidine 5'-monophosphate(2−)]: CHEBI:60377; formula C9H12N3O8P, charge -2; SMILES Nc1ccn([C@@H]2O[C@H](COP(=O)([O-])[O-])[C@@H](O)[C@H]2O)c(=O)n1
- H(+) [hydron]: CHEBI:15378; formula H, charge 1; SMILES [H+]
Reaction SMILES (left to right): CCCCCCCCCCCCCCCC(=O)OC[C@H](COP(=O)([O-])OP(=O)([O-])OC[C@H]1O[C@@H](N2C=CC(N)=NC2=O)[C@H](O)[C@@H]1O)OC(=O)CCCCCCCCCCCCCCC.O=P([O-])([O-])O[C@@H]1[C@@H](O)[C@H](O)[C@@H](O)[C@H](O)[C@@H]1O>>CCCCCCCCCCCCCCCC(=O)OC[C@H](COP(=O)([O-])O[C@@H]1[C@H](O)[C@H](OP(=O)([O-])[O-])[C@@H](O)[C@H](O)[C@H]1O)OC(=O)CCCCCCCCCCCCCCC.NC1=NC(=O)N([C@@H]2O[C@H](COP(=O)([O-])[O-])[C@@H](O)[C@H]2O)C=C1.[H+]
Status: approved, chemically balanced.
Specific form of: a CDP-1,2-diacyl-sn-glycerol + 1D-myo-inositol 3-phosphate = a 1,2-diacyl-sn-glycero-3-phospho-(1D-myo-inositol-3-phosphate) + CMP + H(+) (RHEA:60504)

Enzymes curated in Swiss-Prot (1 proteins, 1 organisms):
- Mycolicibacterium smegmatis (strain ATCC 700084 / mc(2)155) (Mycobacterium smegmatis): pgsA, Phosphatidylinositol phosphate synthase (Q9F7Y9; experimental; PMID:20798167)

Literature: PMID:20798167
